Reaction: CTP + phosphonoformate = diphosphate + CMP-5'-phosphonoformate
Mass and charge balanced.
Compounds:
- CTP (MNXM1103718; chebi:37563), C9H12N3O14P3, charge -4, SMILES NC1=NC(=O)N([C@@H]2O[C@H](COP(=O)([O-])OP(=O)([O-])OP(=O)([O-])[O-])[C@@H](O)[C@H]2O)C=C1
- phosphonoformate (MNXM5274; chebi:91254), CHO5P, charge -2, SMILES [H]OP(=O)([O-])C(=O)[O-]
- diphosphate (MNXM11; chebi:33019), HO7P2, charge -3, SMILES [H]OP(=O)([O-])OP(=O)([O-])[O-]
- CMP-5'-phosphonoformate (MNXM6220; chebi:91255), C10H12N3O12P2, charge -3, SMILES NC1=NC(=O)N([C@@H]2O[C@H](COP(=O)([O-])OP(=O)([O-])C(=O)[O-])[C@@H](O)[C@H]2O)C=C1

The same reaction in each source database:
- KEGG: Phosphonoformate + CTP <=> Phosphonoformyl-CMP + Diphosphate
- MetaCyc: phosphonoformate + CTP => CMP-5'-phosphonoformate + diphosphate
- Rhea: phosphonoformate + CTP = CMP-5'-phosphonoformate + diphosphate
- ModelSEED: CTP + Foscarnet = PPi + H+ + Phosphonoformyl-CMP

Names: CTP:phosphonoformate cytidylyltransferase; R08867; phosphonoformate cytidylyltransferase
EC numbers: 2.7.7.93 (phosphonoformate cytidylyltransferase)
Source identifiers: KEGG R08867, MetaCyc RXN-10834, Rhea 49428, ModelSEED rxn14100
MetaNetX MNXR112359
